Possible Homo sapiens genes, matched automatically to the figure's text: ARSA, CEBPZ, CAT, CRAT, GLYAT, APEX1, SOD1, SOD2, SOD3, HSF2, HSP90AA1, HSP90B1, TRAP1, HSP90AB1

Caption: Melatonin has a protective effect on plants in abiotic stress environments, and the regulatory pathways associated with melatonin under three stress environments (drought, cold, and heat) are illustrated in Figure 2. Red arrows represent promotion and upregulation, while green arrows indicate inhibition and downregulation. In drought stress, melatonin alters stomatal conductance by affecting NOX and ABA synthesis catabolism. Under cold and heat stress, melatonin protects cells by inducing upregulation of transcription factors to reduce oxidative damage. Influential factors on the dashed boxes indicate pathways that are present in both stresses
Paper: Regulation of Plant Growth and Development by Melatonin. Dawei Shi, et al. Life (Basel). 2024 Dec;14(12). PMC11678759, F2
Pathway figure: Melatonin has a protective effect on plants in abiotic stress environments, and the regulatory pathways associated with melatonin under three stress environments (drought, cold, and heat) are illustrated in Figure 2
